Reaction: 2 Reduced glutathione + Cumene hydroperoxide <-> H2O + Oxidized glutathione + 2-Phenyl-2-propanol (SABIO-RK)

Caenorhabditis elegans: glutathione transferase (EC 2.5.1.18), gsto-1 (P34345). Source: Oxidative stress in Caenorhabditis elegans: protective effects of the Omega class glutathione transferase (GSTO-1) (PMID 17901115).
  Reduced glutathione + Cumene hydroperoxide => 2-Phenyl-2-propanol + Oxidized glutathione + H2O; tissue intestine
Homo sapiens: glutathione peroxidase (EC 1.11.1.9), PTGES (O14684). Source: Human microsomal prostaglandin E synthase-1: purification, functional characterization, and projection structure determination (PMID 12672824).
  Reduced glutathione + Cumene hydroperoxide => 2-Phenyl-2-propanol + H2O + Oxidized glutathione
Homo sapiens: glutathione peroxidase (EC 1.11.1.9), GPX2 (P18283). Source: Selenium-dependent and non-selenium-dependent glutathione peroxidases in human tissue extracts (PMID 6882790).
  Cumene hydroperoxide + Reduced glutathione => 2-Phenyl-2-propanol + Oxidized glutathione + H2O; recombinant; pH 7, 37 °C; concentration(Reduced glutathione) 0.001 M, Km(Reduced glutathione) 0.00133 M, concentration(Cumene hydroperoxide) 0.00025 M, Km(Cumene hydroperoxide) 6e-06 M
  Cumene hydroperoxide + Reduced glutathione => H2O + 2-Phenyl-2-propanol + Oxidized glutathione; recombinant; pH 7, 37 °C; Km(Reduced glutathione) 0.00022 M, Km(Cumene hydroperoxide) 0.00025 M, concentration(Reduced glutathione) 0.001 M, concentration(Cumene hydroperoxide) 0.00025 M
Homo sapiens: glutathione transferase (EC 2.5.1.18), HPGDS (O60760). Source: Mammalian class Sigma glutathione S-transferases: catalytic properties and tissue-specific expression of human and rat GSH-dependent prostaglandin D2 synthases (PMID 11672424).
  Cumene hydroperoxide + Reduced glutathione => H2O + 2-Phenyl-2-propanol + Oxidized glutathione; tissue placenta
Oryza sativa: enzyme, GRXC6 (P55142). Source: GSH-dependent peroxidase activity of the rice (Oryza sativa) glutaredoxin, a thioltransferase (PMID 12207894).
  Reduced glutathione + Cumene hydroperoxide => 2-Phenyl-2-propanol + Oxidized glutathione + H2O; rate law Michaelis-Menten; recombinant; pH 7; Vmax 0.0006417 ± 6.167e-05 mol s^-1 g^-1, Vmax/Km(Cumene hydroperoxide) 2.167 l g^-1 s^-1, concentration(unknown compound) 2e-05 M, concentration(Reduced glutathione) 0.0003 M, Km(Cumene hydroperoxide) 0.00029 ± 0.0003 M
Rattus norvegicus: glutathione peroxidase (EC 1.11.1.9), Gpx1 (P04041), Gpx4 (P36970). Source: Control of the NADPH supply and GSH recycling for oxidative stress management in hepatoma and liver mitochondria (PMID 30053395).
  Cumene hydroperoxide + Reduced glutathione => 2-Phenyl-2-propanol + Oxidized glutathione + H2O; tissue AS-30D; rate law Michaelis-Menten; 37 °C; concentration(unknown compound) 0.04 to 0.17 mg/ml, concentration(Reduced glutathione) 0.0015 to 0.02 M, Km(Cumene hydroperoxide) 0.000481 ± 0.000342 M, concentration(Cumene hydroperoxide) 6e-05 to 0.003 M
Rattus norvegicus: glutathione peroxidase (EC 1.11.1.9), Gpx4 (P36970), Gpx1 (P04041). Source: Control of the NADPH supply and GSH recycling for oxidative stress management in hepatoma and liver mitochondria (PMID 30053395).
  Reduced glutathione + Cumene hydroperoxide => H2O + Oxidized glutathione + 2-Phenyl-2-propanol; tissue liver; rate law Michaelis-Menten; 37 °C; concentration(Reduced glutathione) 0.0015 to 0.02 M, Km(Cumene hydroperoxide) 0.000251 ± 4.7e-05 M, concentration(Cumene hydroperoxide) 6e-05 to 0.003 M, concentration(unknown compound) 0.02 to 0.09 mg/ml
  Reduced glutathione + Cumene hydroperoxide => Oxidized glutathione + H2O + 2-Phenyl-2-propanol; tissue heart; rate law Michaelis-Menten; 37 °C; concentration(Cumene hydroperoxide) 6e-05 to 0.003 M, Km(Cumene hydroperoxide) 0.000438 ± 0.000211 M, concentration(unknown compound) 0.035 to 0.08 mg/ml, concentration(Reduced glutathione) 0.0015 to 0.02 M
Rattus norvegicus: glutathione transferase (EC 2.5.1.18), Hpgds (O35543). Source: Mammalian class Sigma glutathione S-transferases: catalytic properties and tissue-specific expression of human and rat GSH-dependent prostaglandin D2 synthases (PMID 11672424).
  Reduced glutathione + Cumene hydroperoxide => H2O + 2-Phenyl-2-propanol + Oxidized glutathione; tissue spleen; specific enz. activity 5.833e-06 ± 5e-07 mol s^-1 g^-1
Saccharomyces cerevisiae: glutathione peroxidase (EC 1.11.1.9).
  Reduced glutathione + Cumene hydroperoxide => 2-Phenyl-2-propanol + H2O + Oxidized glutathione; rate law Michaelis-Menten; pH 7.4; Vmax 0.0005417 mol s^-1 g^-1, concentration(Cumene hydroperoxide) 0 to 0.004 M, concentration(Reduced glutathione) 0.001 M, Km(Cumene hydroperoxide) 0.00052 M, concentration(unknown compound) 1.25e-07 M
Saccharomyces cerevisiae: glutathione peroxidase (EC 1.11.1.9), GRX2 (P17695). Source: The yeast glutaredoxins are active as glutathione peroxidases (PMID 11875065).
  Reduced glutathione + Cumene hydroperoxide => 2-Phenyl-2-propanol + Oxidized glutathione + H2O; rate law Michaelis-Menten; pH 7.4; Km(Cumene hydroperoxide) 0.00031 M, concentration(unknown compound) 1.25e-07 M, Vmax 0.0001017 mol s^-1 g^-1, concentration(Reduced glutathione) 0.001 M, concentration(Cumene hydroperoxide) 0 to 0.004 M
Saccharomyces cerevisiae: glutathione peroxidase (EC 1.11.1.9), GRX2 (P17695). Source: Role of yeast glutaredoxins as glutathione S-transferases (PMID 12684511).
  Reduced glutathione + Cumene hydroperoxide => 2-Phenyl-2-propanol + Oxidized glutathione + H2O; rate law Michaelis-Menten; pH 7.4; Km(Cumene hydroperoxide) 0.00087 M, kcat/Km(Cumene hydroperoxide) 1.5e+04 M^-1 s^-1, concentration(Reduced glutathione) 0.001 M, kcat 12.9 s^-1
Saccharomyces cerevisiae: glutathione peroxidase (EC 1.11.1.9), GRX1 (P25373). Source: Role of yeast glutaredoxins as glutathione S-transferases (PMID 12684511).
  Cumene hydroperoxide + Reduced glutathione => 2-Phenyl-2-propanol + H2O + Oxidized glutathione; rate law Michaelis-Menten; pH 7.4; concentration(Reduced glutathione) 0.001 M, kcat/Km(Cumene hydroperoxide) 2.8e+04 M^-1 s^-1, kcat 14.3 s^-1, Km(Cumene hydroperoxide) 0.00052 M, concentration(unknown compound) 1.25e-07 M